CHRNA4 (cholinergic receptor, nicotinic, alpha 4)
Signalling relations curated in SPIKE. Organism: Homo sapiens.

- Interacts with: VSNL1 (IP) [PMID 16713569]